MRPL22 (SGD:S000005121)
GO-CAM causal activity model. Organism: Saccharomyces cerevisiae S288C.

Annotated activities:
- MRPL22 acts in mitochondrial translation [curator inference: PMID 12392552]
- MRPL22 has structural constituent of ribosome [direct assay: PMID 12392552]
Other statements:
- MRPL22 (located in mitochondrion) [high throughput direct assay: PMID 16823961]
- MRPL22 (part of mitochondrial large ribosomal subunit) [direct assay: PMID 12392552]